MNXR150662: 9beta-pimara-7,15-dien-19-ol,[reduced NADPH---hemoprotein reductase]:oxygen 19-oxidoreductase

Reaction: 9beta-pimara-7,15-dien-19-al + [Oxidized NADPH---hemoprotein reductase] + 2 H2O = 9beta-pimara-7,15-dien-19-ol + [Reduced NADPH---hemoprotein reductase] + O2
Not balanced or not checked.
Compounds:
- 9beta-pimara-7,15-dien-19-al (MNXM2959; chebi:63658), C20H30O, charge 0, SMILES C=C[C@]1(C)CC[C@@H]2C(=CC[C@@H]3[C@]2(C)CCC[C@]3(C)C=O)C1
- [Oxidized NADPH---hemoprotein reductase] (MNXM729103; keggC:C03161)
- H2O (WATER; mnx:WATER), H2O, charge 0, SMILES [H]O[H]
- 9beta-pimara-7,15-dien-19-ol (MNXM2961; chebi:63656), C20H32O, charge 0, SMILES C=C[C@]1(C)CC[C@@H]2C(=CC[C@H]3[C@@](C)(CO)CCC[C@]23C)C1
- [Reduced NADPH---hemoprotein reductase] (MNXM728239; keggC:C03024)
- O2 (MNXM735438; chebi:15379), O2, charge 0, SMILES O=O
EC numbers: 1.14.14.111 (9beta-pimara-7,15-diene oxidase)

The same reaction in each source database:
- KEGG R09863 (9beta-pimara-7,15-dien-19-ol,[reduced NADPH---hemoprotein reductase]:oxygen 19-oxidoreductase): 9beta-Pimara-7,15-dien-19-ol + Oxygen + [Reduced NADPH---hemoprotein reductase] <=> 9beta-Pimara-7,15-dien-19-al + [Oxidized NADPH---hemoprotein reductase] + 2 H2O
